Automatic matches of the figure's words to Homo sapiens gene names (unchecked): SHC3, SHC1, SHC2, SHC4, STC1

Caption: pAB5 modulates chromosomally-encoded proteins. Quantitative proteome analysis of the effect of pAB5 on the secretome (a), the whole proteome with shaking (b), and whole proteome under static conditions (c). Manhattan plots demonstrating the significance of protein alteration, –log10(p-value), vs position in the genome are shown. The direction of the protein alteration is colored coded according the provided heat map. Selected proteins and accession numbers are shown. Full data sets are shown in Supplementary Fig. . Pink shadow highlights the genes encoding for CUP1 pili, yellow shadow highlights the genes encoding for CUP2 pili, orange shadow highlights the genes of PNAG biosynthetic pathway and green shadow highlights the genes encoding for the T6SS. Four biological replicates of each condition were analyzed. The default Maxquant FDR setting of 1% FDR at the protein and peptide levels were used
Paper: Urinary tract colonization is enhanced by a plasmid that regulates uropathogenic Acinetobacter baumannii chromosomal genes. Gisela Di Venanzio, et al. Nat Commun. 2019;10:2763. PMC6591400, Fig. 6
Pathway figure: pAB5 modulates chromosomally-encoded proteins
